(E)-gamma-Bisabolene (cpd20995) in ModelSEED biochemistry

formula C15H24, charge 0, mass 204.0; SMILES CC(C)=CCC/C(C)=C1/CC=C(C)CC1; InChIKey XBGUIVFBMBVUEG-PFONDFGASA-N

Synonyms: (1E)-bisabola-1(10),4,7(11)-triene; (4E)-4-(1,5-dimethylhex-4-en-1-ylidene)-1-methylcyclohexene; (E) gamma-bisabolene

KEGG C19748; MetaCyc CPD-8737; ChEBI 49239

Formed in:
- Farnesyldiphosphate => PPi + (E)-gamma-Bisabolene (rxn16461, EC 4.2.3.59)
- (2Z,6Z)-Farnesyl diphosphate => PPi + (E)-gamma-Bisabolene (rxn56532)
Consumed in:
- (E)-gamma-Bisabolene <=> (-)-curcuquinone (rxn28448)
- (E)-gamma-Bisabolene <=> 2,2,6,9-tetramethyl-3,6-dihydro-2H-1-benzoxocine-3,8-diol (rxn28454)